Key regulators and genetic pathways of phase transition from SAM to IM in cereal crops
Molecular Insights into Inflorescence Meristem Specification for Yield Potential in Cereal Crops. Chengyu Wang, et al. Int J Mol Sci. 2021 Apr;22(7):3508. PMC8037405, F2

Key regulators and genetic pathways of phase transition from SAM to IM in cereal crops. Models for the roles of KNOX-type proteins, CLV signaling, G proteins, photoperiod pathway and MADS transcription factors in regulation of SAM size/activity and IM specification in rice, maize, wheat and barley. SAM, shoot apical meristem; IM, inflorescence meristem; BM, branch meristem; SM, spikelet meristem.

Text mining of the figure suggests these Homo sapiens genes: EHD2, EHD1, FCP1, ID1
